nitrite dismutase (EC 1.7.6.1): catalytic mechanism

This enzyme is one of the nitrophorins originating from the blood feeding insect Rhodnius prolixus. Heme protein nitrophorins can catalyse the conversion of nitrite to nitric oxide (NO) with concomitant nitrate production at neutral pH. NO induces vasodilation and reduces platelet aggregation, increasing the insect's blood supply.
Reference protein: Nitrophorin-4,  (Q94734) of Rhodnius prolixus (Triatomid bug)
Reaction: 2 hydron (CHEBI:15378) + 3 nitrite (CHEBI:16301) => water (CHEBI:15377) + nitrate (CHEBI:17632) + 2 nitric oxide (CHEBI:16480)

Catalytic residues:
- His80 (His59 in PDB 3mvf chain A, CATH 2.40.128.20): metal ligand
- Leu151 (Leu130 in PDB 3mvf chain A, CATH 2.40.128.20): hydrogen bond donor
- Asp51 (Asp30 in PDB 3mvf chain A, CATH 2.40.128.20): hydrogen bond acceptor, hydrogen bond donor, proton acceptor, proton donor

Mechanism proposal 1 (rating 3 of 3): The mechanism for nitrite disproportionation at neutral pH uses a heme b cofactor. The heme iron is coordinated to the first substrate nitrite, which undergoes an oxygen atom transfer (OAT) to a second nitrite molecule in the protein pocket. This forms a FeNO intermediate, which reduces a third nitrite substrate yielding two NO molecules. The side-chain of Asp30 transiently stores protons required for the reaction. The exact ordering of intermediates and reactions remains ambiguous and the precise mechanism is largely inferred by the curator.
Step 1. Oxygen atom transfer (OAT) from the coordinated NO2- to a second NO2- ion in the protein pocket, forming an FeNO intermediate and an NO3- ion. Proton transfer to Asp30 from solvent.
Step 2. Proton-coupled electron transfer (PCET). The FeNO intermediate reacts with a third NO2- in the protein pocket, forming a radical. Oxidation of this intermediate forms a second NO and water. The exact mechanism of this step remains uncertain and is here largely inferred by the curator.
Step 3. NO of complex replaced by H2O to close the reaction cycle.
Chemical components: bimolecular nucleophilic addition, rate-determining step, charge delocalisation, electron transfer, dehydration, radical formation, redox reaction, substitution (not covered by the Ingold mechanisms), coordination to a metal ion, intermediate formation, proton transfer
References: Nitrite dismutase reaction mechanism: kinetic and spectroscopic investigation of the interaction between nitrophorin and nitrite. (PMID:25751738); Ultrafast dynamics of diatomic ligand binding to nitrophorin 4. (PMID:20121274); pH-Dependent conformational changes in proteins and their effect on experimental pK(a)s: the case of Nitrophorin 4. (PMID:23133364); Nitrophorins: nitrite disproportionation reaction and other novel functionalities of insect heme-based nitric oxide transport proteins. (PMID:21491557)
